Web-accessible GnRHR pathway navigator
Research Resource: Gonadotropin-Releasing Hormone Receptor-Mediated Signaling Network in LβT2 Cells: A Pathway-Based Web-Accessible Knowledgebase. Marc Y. Fink, et al. Mol Endocrinol. 2010 Sep;24(9):1863-1871. PMC2940478, Figure 3

Web-accessible GnRHR pathway navigator. This selected part of the GnRHR-signaling pathway map notably displays the promoters of the gonadotropin β-subunit genes (FSHβ and LHβ subunits), their response elements, and transcription factors that bind to them and regulate gene transcription. Indirect regulators of gene transcription are also illustrated. Entities are clickable, such that corresponding annotations, namely the interactions in which those entities are involved, and the related PubMed references are displayed in the bottom left-hand frame. Additionally, other frames include an interaction list, a protein list, a gene list, and an RNA list. Hyperlinks to the relevant NCBI Entrez Gene page(s) and GnRH wiki pages are also provided. A zoom rectangle located in the upper left corner of the image facilitates navigation through the pathway ().

Candidate Homo sapiens genes, from OCR of the figure and alias matching: AR, REST, CDA
